Operon: nifS to nadR operon
Species: Bacillus subtilis 168
Database: SubtiWiki

Genes in order:
1. nifS (BSU_27880): cysteine desulfurase
2. nadR (BSU_27890): transcriptional repressor

Repressed by: nadR
Sigma factor: sigA
